Curated chemical-gene interactions, Comparative Toxicogenomics Database
Organism: Mus musculus

Effects on cell and tissue processes:
- [Diquat affects indole metabolic process] which results in decreased abundance of the compound, in Kidney (PMID 36851058)

Compound: 5-methoxyindoleacetic acid (MeSH C001736)
